Disease: Sepiapterin reductase deficiency
KEGG disease H02597
Category: Inherited metabolic disorder

Sepiapterin reductase deficiency is a very rare autosomal recessive disease resulting in monoamine neurotransmitter depletion. Patients exhibit progressive psychomotor retardation, dystonia, dopamine and serotonin deficiencies. Mutations in the SPR gene have been reported. Sepiapterin reductase catalyzes the final step in the de novo synthesis of tetrahydrobiopterin, essential cofactor for phenylalanine, tyrosine, and tryptophan hydroxylases.

Genes
- SPR (sepiapterin reductase)

Pathways
- Folate biosynthesis (hsa00790)

Networks
- Dopamine and serotonin metabolism (nt06028)

Parent group
- Dopa-responsive dystonia
- Primary dystonia

Classification
- Human diseases in ICD-11 classification > 05 Endocrine, nutritional or metabolic diseases > Metabolic disorders > Inborn errors of metabolism > 5C59  Inborn errors of neurotransmitter metabolism
- Pathway-based classification of diseases > Amino acid metabolism > nt06028  Dopamine and serotonin metabolism

Cross-references
- ICD-11: 5C59.01
- MeSH: C562657
- OMIM: 612716

References
- Arrabal L et al. Genotype-phenotype correlations in sepiapterin reductase deficiency. A splicing defect accounts for a new phenotypic variant. Neurogenetics 12:183-91 (2011) doi:10.1007/s10048-011-0279-4
- Bonafe L et al. Mutations in the sepiapterin reductase gene cause a novel tetrahydrobiopterin-dependent monoamine-neurotransmitter deficiency without hyperphenylalaninemia. Am J Hum Genet 69:269-77 (2001) doi:10.1086/321970
